F2
Organism: Homo sapiens
Protein name: Prothrombin

Ligands in cell-cell communication lists:
PF4V1 (Platelet factor 4 variant): listed by Qiao 2014
PPBP (Platelet basic protein): listed by Qiao 2014
SPP1 (Osteopontin): listed by Qiao 2014
TTR (Transthyretin): listed by Qiao 2014